EC 2.1.2.2: phosphoribosylglycinamide formyltransferase (BRENDA) (part 4 of 4)
Reaction: 10-formyltetrahydrofolate + N1-(5-phospho-D-ribosyl)glycinamide = tetrahydrofolate + N2-formyl-N1-(5-phospho-D-ribosyl)glycinamide
Molecular weight in Gallus gallus: 110000 Da (SDS-PAGE) [Daubner 1985, Young 1984]; 61000 Da (2 * 61000, GAR transformylase, SDS-PAGE) [Caperelli 1980]; 95000 Da (2 * 95000, trifunctional protein, SDS-PAGE) [Caperelli 1980]; 110000 Da (GAR transformylase, sucrose density gradient ultracentrifugation) [Caperelli 1980]; 190000 Da (trifunctional protein, sucrose density gradient ultracentrifugation) [Caperelli 1980]; 63000 Da (2 * 63000, transformylase, homodimer, SDS-PAGE) [Caperelli 1978]; 83000 Da (2 * 83000, trifunctional protein, SDS-PAGE) [Caperelli 1978]; 100000 Da (protein possessing transformylase activity, sucrose density gradient ultracentrifugation) [Caperelli 1978]; 160000 Da (trifunctional protein, sucrose density gradient ultracentrifugation) [Caperelli 1978]; 55000 Da (2 * 55000, SDS-PAGE, sucrose density ultracentrifugation, proteolytic cleavage) [Young 1984]; 117000 Da (ultracentrifugation) [Young 1984]; 140000 Da (sucrose density ultracentrifugation) [Young 1984]; 61000 Da (2 * 61000, SDS-PAGE) [Caperelli 1985]; 110000 Da [Caperelli 1989]; 110000-120000 Da (gel filtration, sucrose density gradient ultracentrifugation, sedimentation velocity) [Smith 1980]
pH optimum in Gallus gallus: 7.8 (Tris buffer, 38°C) [Warren 1957]
Storage in Gallus gallus: -10°C, 8months, no appreciable loss of activity [Warren 1957]
Purification in Gallus gallus: purified in combination with formyl-methenyl-methylenetetrahydrofolate synthetase [Caperelli 1979, Caperelli 1978]; partially [Dev 1978]; copurification of trifunctional 5,10-methenyl-, 5,10-methylene, and 10-formylH4folate synthetase, aminoimidazole carboxamide ribotide transformylase and serine transhydroxymethylase [Smith 1980]
Names used in Gallus gallus: 2-amino-N-ribosylacetamide 5'-phosphate (glycinamide ribotide) transformylase [Warren 1957]; GARFT [Sanghani 1997]

Protein in Bacillus subtilis: studied in [Chen 1992, Inglese 1990, Warren 1996, Caperelli 1997, McMorran 2001]; purN (P12040) [Liang 2009]
Natural substrates and products in Bacillus subtilis: 10-formyltetrahydrofolate + 5-phospho-D-ribosylglycinamide -> tetrahydrofolate + 5'-phosphoribosyl-N-formylglycinamide [Chen 1992, Inglese 1990, Warren 1996, Caperelli 1997, McMorran 2001]
Substrates and products in Bacillus subtilis: monofunctional enzyme [Chen 1992, Caperelli 1997]
Subunits in Bacillus subtilis: monomer [Inglese 1990, Warren 1996, Caperelli 1997]; x * 21700, calculated, x * 26000, SDS-PAGE of recombinant protein including His-tag [Liang 2009]
Molecular weight in Bacillus subtilis: 21060 Da (calculated from peptide sequence deduced from the cDNA) [Inglese 1990]; 21700 Da (x * 21700, calculated, x * 26000, SDS-PAGE of recombinant protein including His-tag) [Liang 2009]; 26000 Da (x * 21700, calculated, x * 26000, SDS-PAGE of recombinant protein including His-tag) [Liang 2009]
Crystal structure in Bacillus subtilis: diffraction to 2.5 A, space group P3121 [Liang 2009]
Cloning in Bacillus subtilis: cloning of a 12-gene cluster encoding 9 enzymes for de novo purine nucleotide synthesis [Chen 1992]; expression in Escherichia coli [Liang 2009]
Purification in Bacillus subtilis: recombinant protein [Liang 2009]
Names used in Bacillus subtilis: GART synthetase [McMorran 2001]

Protein in Bos taurus: gart (Q599X3), gart (Q599X4), gart (Q599X5) (gart (Q599X3): fragment; gart (Q599X4): fragment; gart (Q599X5): fragment) [Woehlke 2005]
Source tissue in Bos taurus: brain [Woehlke 2005]; heart [Woehlke 2005]; kidney [Woehlke 2005]; liver [Woehlke 2005]; lung [Woehlke 2005]; muscle [Woehlke 2005]; pituitary gland [Woehlke 2005]; skin [Woehlke 2005]; small intestine [Woehlke 2005]; spleen [Woehlke 2005]
Cloning in Bos taurus: cloning, chromosomal assignment, genomic organization and the complete sequence of the bovine GART gene [Woehlke 2005]
Names used in Bos taurus: glycinamide ribonucleotide formyltransferase [Woehlke 2005]

Protein in Pseudomonas aeruginosa: studied in [McMorran 2001]
Natural substrates and products in Pseudomonas aeruginosa: 10-formyltetrahydrofolate + 5-phospho-D-ribosylglycinamide -> tetrahydrofolate + 5'-phosphoribosyl-N-formylglycinamide (involved in pyoverdine synthesis) [McMorran 2001]
Substrates and products in Pseudomonas aeruginosa: 10-formyltetrahydrofolate + 5-phospho-D-ribosylglycinamide -> tetrahydrofolate + 5'-phosphoribosyl-N-formylglycinamide [McMorran 2001]; 10-formyltetrahydrofolate + N5-hydroxyornithine -> tetrahydrofolate + N5-formyl-N5-hydroxyornithine [McMorran 2001]
Metals and ions in Pseudomonas aeruginosa: Fe2+ (expression regulated by amount of iron in the growth medium) [McMorran 2001]
Variants in Pseudomonas aeruginosa: enzyme disruption mutant, no synthesis of pyoverdine, mutant strain is unable to grow on King´s B agar containing iron-chelating agent EDTA [McMorran 2001]
Subunits in Pseudomonas aeruginosa: x * 30985, calculated [McMorran 2001]
Molecular weight in Pseudomonas aeruginosa: 30985 Da (x * 30985, calculated) [McMorran 2001]; 31000 Da (DNA sequencing) [McMorran 2001]
Cloning in Pseudomonas aeruginosa: pvdF gene characterization [McMorran 2001]

Protein in Saccharomyces cerevisiae: yeast [Daubner 1985, Caperelli 1980, Chen 1992, Caperelli 1978, Inglese 1990, Warren 1996, Caperelli 1997, McMorran 2001]
Natural substrates and products in Saccharomyces cerevisiae: 10-formyltetrahydrofolate + 5-phospho-D-ribosylglycinamide -> tetrahydrofolate + 5'-phosphoribosyl-N-formylglycinamide [Daubner 1985, Caperelli 1980, Chen 1992, Caperelli 1978, Inglese 1990, Warren 1996, Caperelli 1997, McMorran 2001]
Subunits in Saccharomyces cerevisiae: dimer [Caperelli 1980, Chen 1992]; dimer (homodimer) [Caperelli 1978]; monomer [Caperelli 1978, Inglese 1990, Warren 1996, Caperelli 1997]
Molecular weight in Saccharomyces cerevisiae: 150000 Da [Caperelli 1980]; 150000 Da (gel filtration) [Caperelli 1978]
Names used in Saccharomyces cerevisiae: GART synthetase [McMorran 2001]

Protein in Ovis aries: sheep [Caperelli 1980, Caperelli 1978]
Natural substrates and products in Ovis aries: 10-formyltetrahydrofolate + 5-phospho-D-ribosylglycinamide -> tetrahydrofolate + 5'-phosphoribosyl-N-formylglycinamide [Caperelli 1980, Caperelli 1978]
Substrates and products in Ovis aries: 3 activities in a multifunctional protein, posessing glycinamide ribonucleotide synthetase, glycinamide ribonucleotidetransformylase and aminoimidazole ribonucleotide synthetase [Caperelli 1978]
Source tissue in Ovis aries: liver [Caperelli 1980, Caperelli 1978]
Subunits in Ovis aries: dimer [Caperelli 1980]; dimer (homodimer) [Caperelli 1978]
Molecular weight in Ovis aries: 201000 Da [Caperelli 1980]; 201000 Da (gel filtration) [Caperelli 1978]

Protein in Drosophila melanogaster: fruit fly [Daubner 1985, Chen 1992, Inglese 1990, Caperelli 1989, Warren 1996, McMorran 2001]
Natural substrates and products in Drosophila melanogaster: 10-formyltetrahydrofolate + 5-phospho-D-ribosylglycinamide -> tetrahydrofolate + 5'-phosphoribosyl-N-formylglycinamide (essential enzyme in DNA synthesis, third enzyme in de novo purine biosynthesis pathway) [Daubner 1985, Chen 1992, Inglese 1990, Caperelli 1989, Warren 1996]; 10-formyltetrahydrofolate + 5-phospho-D-ribosylglycinamide -> tetrahydrofolate + 5'-phosphoribosyl-N-formylglycinamide [McMorran 2001]
Substrates and products in Drosophila melanogaster: 10-formyltetrahydrofolate + 5-phospho-D-ribosylglycinamide -> tetrahydrofolate + 5'-phosphoribosyl-N-formylglycinamide [Daubner 1985, Chen 1992, Inglese 1990, Caperelli 1989, Warren 1996]
Inhibitors (-) in Drosophila melanogaster: 10-Acetyl-5,8-dideazafolate [Caperelli 1989]
Molecular weight in Drosophila melanogaster: 145000 Da [Inglese 1990]
Names used in Drosophila melanogaster: GART synthetase [McMorran 2001]

Protein in Sus scrofa: pig [Caperelli 1980, Caperelli 1978]
Natural substrates and products in Sus scrofa: 10-formyltetrahydrofolate + 5-phospho-D-ribosylglycinamide -> tetrahydrofolate + 5'-phosphoribosyl-N-formylglycinamide [Caperelli 1980, Caperelli 1978]
Substrates and products in Sus scrofa: 3 activities in a multifunctional protein, posessing glycinamide ribonucleotide synthetase, glycinamide ribonucleotidetransformylase and aminoimidazole ribonucleotide synthetase [Caperelli 1978]
Source tissue in Sus scrofa: liver [Caperelli 1980, Caperelli 1978]
Subunits in Sus scrofa: monomer [Caperelli 1978]
Molecular weight in Sus scrofa: 218000 Da [Caperelli 1980]; 218000 Da (gel filtration) [Caperelli 1978]

Protein in Rattus norvegicus: rat [Hards 1986]
Natural substrates and products in Rattus norvegicus: 10-formyltetrahydrofolate + 5-phospho-D-ribosylglycinamide -> tetrahydrofolate + 5'-phosphoribosyl-N-formylglycinamide [Hards 1986]
Substrates and products in Rattus norvegicus: trifunctional enzyme, GAR synthetase, aminoimidazole ribonucleotide synthetase and GAR transformylase [Hards 1986]
Source tissue in Rattus norvegicus: liver [Hards 1986]
Subunits in Rattus norvegicus: monomer (1 * 70000, gel filtration) [Hards 1986]
Molecular weight in Rattus norvegicus: 70000 Da (gel filtration) [Hards 1986]
Names used in Rattus norvegicus: GAR synthetase [Hards 1986]

Protein in Escherichia coli TX635: studied in [Marolewski 1994]
Substrates and products in Escherichia coli TX635: 10-formyltetrahydrofolate + 5-phospho-D-ribosylglycinamide -> tetrahydrofolate + 5'-phosphoribosyl-N-formylglycinamide [Marolewski 1994]; acetate + ATP -> acetyl phosphate + ADP (novel non-folate glycinamide ribonucleotide transformylase purT gene product, no significant homology to known EC 2.1.2.2 but significant homology to the purK protein also involved in purine biosynthesis) [Marolewski 1994]; formate + ATP + beta-glycinamide ribonucleotide -> beta-formylglycinamide ribonucleotide + ADP (novel non-folate glycinamide ribonucleotide transformylase purT gene product, no significant homology to known EC2.1.2.2 but significant homology to the purK protein also involved in purine biosynthesis) [Marolewski 1994]; 10-formyl-dideazaformate, 5-formyltetrahydroformate, formylaminoimidazolecarboxamide ribonucleotide, formylmethionine, formiminoglutamate, GTP, CTP, TTP, ITP and ZTP are no substrates for the purT GAR transformylase [Marolewski 1994]; purT GAR transformylase is the first unknown de novo purine biosynthetic enzyme to be discovered in the last 30 years and represents another step forward in understanding cellular control of purine levels [Marolewski 1994]

Protein in Streptococcus mutans: studied in [Zhai 2011]
Crystal structure in Streptococcus mutans: purified recombinant enzyme, hanging drop vapour diffusion method, mixing of 0.001 ml of 22 mg/ml protein solution with 0.001 ml of reservoir solution containing 0.2 M lithium chloride, 0.1 M sodium cacodylate trihydrate, pH 6.6, 14% PEG 3350, and equilibration against 0.2 ml of reservoir solution, 18°C, method optimization, X-ray diffraction structure determination and analysis at 2.1 A resolution, molecular replacement [Zhai 2011]
Cloning in Streptococcus mutans: recombinant expression of His-tagged enzyme in Escherichia coli strain BL21 (DE3) [Zhai 2011]
Purification in Streptococcus mutans: recombinant His-tagged enzyme from Escherichia coli strain BL21 (DE3) by nickel affinity and anion exchange chromatography, and gel filtration [Zhai 2011]
Names used in Streptococcus mutans: PurN [Zhai 2011]

Protein in Mycobacterium tuberculosis: purN (P9WHM5) [Zhang 2009]
Subunits in Mycobacterium tuberculosis: dimer (dynamic light-scattering and gel filtration) [Zhang 2009]
Crystal structure in Mycobacterium tuberculosis: in complex with magnesium and iodide at 2.2 A resolution, and with cofactor analogue 5-methyltetrahydrofolate at 2.2 A resolution [Zhang 2009]
Cloning in Mycobacterium tuberculosis: expression in Escherichia coli [Zhang 2009]

Protein in Columba sp.: pigeon [Caperelli 1980, Warren 1957]
Natural substrates and products in Columba sp.: 10-formyltetrahydrofolate + 5-phospho-D-ribosylglycinamide -> tetrahydrofolate + 5'-phosphoribosyl-N-formylglycinamide [Caperelli 1980, Warren 1957]
Source tissue in Columba sp.: liver [Caperelli 1980, Warren 1957]

Protein in Oryctolagus cuniculus: rabbit [Caperelli 1980]
Source tissue in Oryctolagus cuniculus: liver [Caperelli 1980]
Molecular weight in Oryctolagus cuniculus: 215000 Da [Caperelli 1980]

Protein in Clostridium cylindrosporum: studied in [Warren 1957]
Natural substrates and products in Clostridium cylindrosporum: 10-formyltetrahydrofolate + 5-phospho-D-ribosylglycinamide -> tetrahydrofolate + 5'-phosphoribosyl-N-formylglycinamide [Warren 1957]
Substrates and products in Clostridium cylindrosporum: N5,N10-anhydroformyltetrahydrofolate + glycinamide ribotide + H2O -> N10-formyltetrahydrofolate + formylglycinamide ribotide [Warren 1957]

Protein in Cricetulus griseus: chinese hamster [Inglese 1990]
Natural substrates and products in Cricetulus griseus: 10-formyltetrahydrofolate + 5-phospho-D-ribosylglycinamide -> tetrahydrofolate + 5'-phosphoribosyl-N-formylglycinamide [Inglese 1990]
Source tissue in Cricetulus griseus: ovary [Inglese 1990]

Protein in Escherichia coli B / ATCC 11303: studied in [Dev 1978]
Substrates and products in Escherichia coli B / ATCC 11303: 10-formyltetrahydrofolate + 5-phospho-D-ribosylglycinamide -> tetrahydrofolate + 5'-phosphoribosyl-N-formylglycinamide [Dev 1978]; 10-formyltetrahydrofolate + beta-5-phospho-D-ribosylglycinamide -> tetrahydrofolate + beta-5'-phosphoribosyl-N-formylglycinamide [Dev 1978]

Protein in Salmonella enterica subsp. enterica serovar Typhimurium: studied in [Dev 1978]
Natural substrates and products in Salmonella enterica subsp. enterica serovar Typhimurium: 10-formyltetrahydrofolate + 5-phospho-D-ribosylglycinamide -> tetrahydrofolate + 5'-phosphoribosyl-N-formylglycinamide [Dev 1978]
Cofactors in Salmonella enterica subsp. enterica serovar Typhimurium: N5,N10-methenyltetrahydrofolate [Dev 1978]

Protein in Arabidopsis thaliana: studied in [McMorran 2001]
Natural substrates and products in Arabidopsis thaliana: 10-formyltetrahydrofolate + 5-phospho-D-ribosylglycinamide -> tetrahydrofolate + 5'-phosphoribosyl-N-formylglycinamide [McMorran 2001]
Names used in Arabidopsis thaliana: GART synthetase [McMorran 2001]

Protein in Schizosaccharomyces pombe: fission yeast [Daubner 1985]
Natural substrates and products in Schizosaccharomyces pombe: 10-formyltetrahydrofolate + 5-phospho-D-ribosylglycinamide -> tetrahydrofolate + 5'-phosphoribosyl-N-formylglycinamide [Daubner 1985]

Protein in Mycobacterium tuberculosis H37Rv: purN (P9WHM5) [Zhang 2009]

References:
[Daubner 1985] Daubner, S.C.; Schrimsher, J.L.; Schendel, F.J.; Young, M.; Henikoff, S.; Patterson, D.; Stubbe, J.; Benkovic, S.J. A multifunctional protein possessing glycinamide ribonucleotide synthetase, glycinamide ribonucleotide transformylase, and aminoimidazole ribonucleotide synthetase activities in de novo purine biosynthesis (1985), Biochemistry, 24, 7059-7062.
[Caperelli 1980] Caperelli, C.A.; Benkovic, P.A.; Chettur, G.; Benkovic, S.J Purification of a complex catalizing folate cofactor synthesis and transformylation in de novo purine biosynthesis (1980), J. Biol. Chem., 255, 1885-1890.
[Hards 1986] Hards, R.G.; Graw, S.L.; Patterson, D. Purification of mammalian glycinamide ribonucleotide (GAR) synthetase (1986), Adv. Exp. Med. Biol., 195, 315-319.
[Caperelli 1979] Caperelli, C.A.; Chettur, G.; Lin-Kosley, L. Purification of glycineamide ribonucleotide transformylase (1979), Dev. Biochem., 4, 371-376.
[Warren 1957] Warren, L.; Buchanan, J.M. Biosynthesis of the purines. XIX. 2-Amino-N-ribosylacetamide 5'-phosphate(glycinamide ribotide) transformylase (1957), J. Biol. Chem., 229, 613-626.
[Chen 1992] Chen, P.; Schulze-Gahmen, U.; Stura, E.A.; Inglese, J.; Johnson, D.L.; Marolewski, A.; Benkovic, S.J.; Wilson, I.A. Crystal structure of glycinamide ribonucleotide transformylase from Escherichia coli at 3.0 A resolution (1992), J. Mol. Biol., 227, 283-292.
[Caperelli 1978] Caperelli, C.A.; Chettur, G.; Lin, L.Y.; Benkovic, S.J. Purification of glycineamide ribonucleotide transformylase (1978), Biochem. Biophys. Res. Commun., 82, 403-410.
[Inglese 1990] Inglese, J.; Johnson, D.L.; Shiau, A.; Smith, J.M.; Benkovic, S.J. Subcloning, characterization, and affinity labeling of Escherichia coli glycinamide ribonucleotide transformylase (1990), Biochemistry, 29, 1436-1443.
[Young 1984] Young, M.; Sammons, R.D.; Mueller, W.T.; Benkovic, S.J. An antibody probe to determine the native species of glycinamide ribonucleotide transformylase in chicken liver (1984), Biochemistry, 23, 3979-3986.
[Caperelli 1985] Caperelli, C.A. Mammalian glycinamide ribonucleotide transformylase: Purification and some properties (1985), Biochemistry, 24, 1316-1320.
[Caperelli 1989] Caperelli, C.A. Mammalian glycinamide ribonucleotide transformylase. Kinetic mechanism and associated de novo purine biosynthesis activities (1989), J. Biol. Chem., 264, 5053-5057.
[Dev 1978] Dev, I.K.; Harvey, R.J. N10-Formyltetrahydrofolate is the formyl donor for glycinamide ribonucleotide transformylase in Escherichia coli (1978), J. Biol. Chem., 253, 4242-4244.
[Smith 1980] Smith, G.K.; Mueller, W.T.; Wasserman, G.F.; Taylor, W.D.; Benkovic, S.J. Characterization of the enzyme complex involving the folate-requiring enzymes of de novo purine biosynthesis (1980), Biochemistry, 19, 4313-4321.
[Warren 1996] Warren, M.S.; Marolewski, A.E.; Benkovic, S.J. A rapid screen of active site mutants in glycinamide ribonucleotide transformylase (1996), Biochemistry, 35, 8855-8862.
[Sanghani 1997] Sanghani, S.P.; Moran, R.G. Tight binding of folate substrates and inhibitors to recombinant mouse glycinamide ribonucleotide formyltransferase (1997), Biochemistry, 36, 10506-10516.
[Marolewski 1994] Marolewski, A.; Smith, J.M.; Benkovic, S.J. Cloning and characterization of a new purine biosynthetic enzyme: a non-folate glycinamide ribonucleotide transformylase from E. coli (1994), Biochemistry, 33, 2531-2537.
[Caperelli 1997] Caperelli, C.A.; Giroux, E.L. The human glycinamide ribonucleotide transformylase domain: purification, characterization, and kinetic mechanism (1997), Arch. Biochem. Biophys., 341, 98-103.
[McMorran 2001] McMorran, B.J.; Kumara, H.M.C.S.; Sullivan, K.; Lamont, I.L. Involvement of a transformylase enzyme in siderophore synthesis in Pseudomonas aeruginosa (2001), Microbiology, 147, 1517-1524.
[Woehlke 2005] Woehlke, A.; Droegemueller, C.; Kuiper, H.; Leeb, T.; Distl, O. Molecular characterization and chromosomal assignment of the bovine glycinamide ribonucleotide formyltransferase (GART) gene on cattle chromosome 1q12.1-q12.2 (2005), Gene, 348, 73-81.
[Liang 2009] Liang, Y.H.; Liu, X.Y.; Wang, J.; Li, L.F. Protein preparation, crystallization and preliminary crystallographic studies of Bacillus subtilis glycinamide ribonucleotide transformylase (2009), Acta Crystallogr. Sect. F, 65, 709-711.
[Zhang 2009] Zhang, Z.; Caradoc-Davies, T.T.; Dickson, J.M.; Baker, E.N.; Squire, C.J. Structures of glycinamide ribonucleotide transformylase (PurN) from Mycobacterium tuberculosis reveal a novel dimer with relevance to drug discovery (2009), J. Mol. Biol., 389, 722-733.
[Zhai 2011] Zhai, F.; Liu, X.; Ruan, J.; Li, J.; Liu, Z.; Hu, Y.; Li, S. Expression, crystallization and preliminary X-ray analysis of the phosphoribosylglycinamide formyltransferase from Streptococcus mutans (2011), Acta Crystallogr. Sect. F, 67, 287-290.